Caption: Proposed biosynthetic pathway of dnacin B1. The biosynthetic pathway of assumed precursor 3-OH-PAPA was presented in red dotted box.
Paper: p-Aminophenylalanine Involved in the Biosynthesis of Antitumor Dnacin B1 for Quinone Moiety Formation. Xiaojing Hu, et al. Molecules. 2020 Sep;25(18):4186. PMC7570522, F3
Pathway figure: Proposed biosynthetic pathway of dnacin B1
